Reaction: 1-Phosphatidyl-1D-myo-inositol 4,5-bisphosphate(16:0/16:0) + H2O = 1-Phosphatidyl-1D-myo-inositol 4-phosphate(16:0/16:0) + phosphate
Not balanced or not checked.
Compounds:
- 1-Phosphatidyl-1D-myo-inositol 4,5-bisphosphate(16:0/16:0) (MNXM1093646; biggM:pail45p160)
- H2O (WATER; mnx:WATER), H2O, charge 0, SMILES [H]O[H]
- 1-Phosphatidyl-1D-myo-inositol 4-phosphate(16:0/16:0) (MNXM1093664; biggM:pail4p160)
- phosphate (MNXM9; chebi:43474), HO4P, charge -2, SMILES [H]OP(=O)([O-])[O-]

The same reaction in each source database:
- BiGG: Phosphate + 1-Phosphatidyl-1D-myo-inositol 4-phosphate(16:0/16:0) = H2O H2O + 1-Phosphatidyl-1D-myo-inositol 4,5-bisphosphate(16:0/16:0)

Names: Phosphatidylinositol-4-phosphate 5-phosphatase (16:0/16:0)

Source identifiers: BiGG PIP5P_PALM_PALM_c
MetaNetX MNXR160816
